Organism: Homo sapiens
EC: 2.7.1.11

## Function
Catalyzes the third step of glycolysis, the phosphorylation of fructose-6-phosphate (F6P) by ATP to generate fructose-1,6-bisphosphate (FBP) and ADP.

Enzyme or complex: ATP-dependent 6-phosphofructokinase (6-phosphofructokinase type C, PFKP, UniProt Q01813)